# Jasmonate derivatives

SwissLipids class SLM:000782316.
Parent class: Octadecanoid derivatives
ChEBI: CHEBI:167055
Lipid structures in the class: 11